Reaction: hexanoyl-CoA + FAD = (2E)-hexenoyl-CoA + FADH2 + 2 H(+)
Mass and charge balanced.
Compounds:
- hexanoyl-CoA (MNXM1103616; chebi:62620), C27H42N7O17P3S, charge -4, SMILES CCCCCC(=O)SCCNC(=O)CCNC(=O)[C@H](O)C(C)(C)COP(=O)([O-])OP(=O)([O-])OC[C@H]1O[C@@H](N2C=NC3=C2N=CN=C3N)[C@H](O)[C@@H]1OP(=O)([O-])[O-]
- FAD (MNXM1364149; chebi:57692), C27H33N9O15P2, charge 0, SMILES CC1=CC2=C(C=C1C)N(C[C@H](O)[C@H](O)[C@H](O)COP(=O)(O)OP(=O)(O)OC[C@H]1O[C@@H](N3C=NC4=C3N=CN=C4N)[C@H](O)[C@@H]1O)C1=NC(=O)NC(=O)C1=N2
- (2E)-hexenoyl-CoA (MNXM1104717; chebi:62077), C27H40N7O17P3S, charge -4, SMILES CCC/C=C/C(=O)SCCNC(=O)CCNC(=O)[C@H](O)C(C)(C)COP(=O)([O-])OP(=O)([O-])OC[C@H]1O[C@@H](N2C=NC3=C2N=CN=C3N)[C@H](O)[C@@H]1OP(=O)([O-])[O-]
- FADH2 (MNXM1105762; chebi:58307), C27H33N9O15P2, charge -2, SMILES CC1=CC2=C(C=C1C)N(C[C@H](O)[C@H](O)[C@H](O)COP(=O)([O-])OP(=O)([O-])OC[C@H]1O[C@@H](N3C=NC4=C3N=CN=C4N)[C@H](O)[C@@H]1O)C1=C(N2)C(=O)NC(=O)N1
- H(+) (MNXM1; mnx:PROTON), H, charge 1, SMILES [H+]

The same reaction in each source database:
- BiGG: Flavin adenine dinucleotide reduced + Trans-Hex-2-enoyl-CoA = Flavin adenine dinucleotide oxidized + Hexanoyl-CoA (n-C6:0CoA)
- KEGG: Hexanoyl-CoA + FAD <=> trans-Hex-2-enoyl-CoA + FADH2
- Rhea: hexanoyl-CoA + FAD + H(+) = (2E)-hexenoyl-CoA + FADH2
- SABIO-RK: FAD + Hexanoyl-CoA = FADH2 + trans-Hex-2-enoyl-CoA
- ModelSEED: FAD + Hexanoyl-CoA = FADH2 + (2E)-Hexenoyl-CoA
- VMH: Flavin adenine dinucleotide oxidized + Hexanoyl-CoA (n-C6:0CoA) => Flavin adenine dinucleotide reduced + trans-Hex-2-enoyl-CoA

Names: Hexanoyl-CoA:(acceptor) 2,3-oxidoreductase; Acyl-CoA dehydrogenase (hexanoyl-CoA); Acyl-CoA dehydrogenase (6:0); hexanoyl-CoA:electron-transfer flavoprotein 2,3-oxidoreductase; R04751; R_Hexanoyl_CoA_acceptor__2_3_oxidoreductase; acyl-CoA dehydrogenase (hexanoyl-CoA); acyl-coa dehydrogenase (c6:0); R_Hexanoyl_CoA__acceptor__2_3_oxidoreductase; R_R04751_x; acyl-CoA oxidase; short-chain acyl-CoA dehydrogenase; isovaleryl-CoA dehydrogenase; short-chain 2-methylacyl-CoA dehydrogenase; medium-chain acyl-CoA dehydrogenase
EC numbers: 1.3.3.6 (acyl-CoA oxidase); 1.3.8.1 (short-chain acyl-CoA dehydrogenase); 1.3.8.4 (isovaleryl-CoA dehydrogenase); 1.3.8.5 (short-chain 2-methylacyl-CoA dehydrogenase); 1.3.8.7 (medium-chain acyl-CoA dehydrogenase); 1.3.99.-; 1.3.99.13 (Transferred entry: 1.3.8.8); 1.3.99.3 (Transferred entry: 1.3.8.7, 1.3.8.8 and 1.3.8.9)
Source identifiers: BiGG ACOA60OR, BiGG ACOAD2f, BiGG ACOADH60_m, KEGG R04751, Rhea 31207, SABIO-RK 4407, ModelSEED rxn03251, ModelSEED rxn31450, VMH ACOAD2f, VMH ACOAD2fi, VMH HMR_3156
MetaNetX MNXR192172
